Dichlorvos
Cotesia vestalis, Comparative Toxicogenomics Database, MeSH D004006

Dichlorvos results in decreased activity of protein:
- ACHE (PMID 17533655)
